Mapk13 (MGI:MGI:1346864)
Organism: Mus musculus
Type: Gene Ontology causal activity model

Annotated activities:
- Mapk13 has protein serine/threonine kinase activity [GO_REF:0000008]